Pathway figure: Effects of chemotherapy on coagulation activation
Paper: Predicting VTE in Cancer Patients: Candidate Biomarkers and Risk Assessment Models. Silvia Riondino, et al. Cancers (Basel). 2019 Jan;11(1):95. PMC6356247, F2
Candidate Homo sapiens genes, from OCR of the figure and alias matching: TF, PC, APC

Caption: Effects of chemotherapy on coagulation activation. Chemotherapy may cause incongruous activation of hemostasis through various mechanisms: direct endothelial cell toxicity and apoptosis; vascular cell activation, resulting in tissue factor (TF) exposure; production of reactive oxygen species (ROS); unbalance of factors involved in the control of the coagulation cascade, with an impairment of the protein C (PC)/protein S (PS) anticoagulant pathway; activation of the monocyte/macrophage system and platelets. aPC: activated Protein C; (O2•−): superoxide anion; (OH•): radical hydroxyl radical; (NO•): nitric oxide; TF: tissue factor.
